Organism: Homo sapiens
EC: 3.1.3.16, 3.1.3.48
Specific function: Activates the Jnk signaling pathway. Dephosphorylates and deactivates p38 and stress-activated protein kinase/c-Jun N-terminal kinase (SAPK/JNK) (By similarity).

Reactions
Protein tyrosine phosphate + Water = protein tyrosine + Phosphate (experimental data)
A phosphoprotein + Water = a protein + Phosphate (experimental data)

Pathways
MAPK signaling pathway (map04010)

Associated metabolites
Water; Phosphate

Gene Ontology
Biological process: regulation of cell proliferation; peptidyl-tyrosine dephosphorylation; negative regulation of transcription from RNA polymerase II promoter; apoptotic process; cell proliferation; multicellular organismal development; inactivation of MAPK activity; positive regulation of JNK cascade; transforming growth factor beta receptor signaling pathway
Cellular component: nucleus; cytoplasm
Molecular function: protein tyrosine phosphatase activity; protein tyrosine/serine/threonine phosphatase activity

Protein: Dual specificity protein phosphatase 22 (gene DUSP22, UniProt Q9NRW4, HMDBP11721, locus 6p25.3); also called JNK-stimulatory phosphatase-1, Low molecular weight dual specificity phosphatase 2, Mitogen-activated protein kinase phosphatase x, JSP-1, LMW-DSP2, MAP kinase phosphatase x, MKP-x